Glutamate Metabolism in Shigella flexneri 2002017
Subsystem of iSFxv_1172, a genome-scale metabolic model of Shigella flexneri 2002017. It holds 6 reactions and 10 genes.

- L-Glutamine + H2O -> L-Glutamate + Ammonium in the periplasm. Glutaminase (EC 6.3.5.2, 4.3.3.6, 6.3.5.5, 1.4.7.1, 6.3.5.4, 3.5.1.2, 6.3.4.2, 1.4.1.13, 3.5.1.38), encoded by ansB.
- ATP + L-Glutamate + Ammonium -> ADP + L-Glutamine + H+ + Phosphate in the cytosol. Glutamine synthetase (EC 6.3.1.2), encoded by glnA or puuA.
- L-Glutamine + H2O -> L-Glutamate + Ammonium in the cytosol. Glutaminase (EC 6.3.5.2, 4.3.3.6, 6.3.5.5, 1.4.7.1, 6.3.5.4, 3.5.1.2, 6.3.4.2, 1.4.1.13, 3.5.1.38), encoded by pabB or ybaS or yneH.
- L-Glutamate + H+ -> 4-Aminobutanoate + CO2 in the cytosol. Glutamate Decarboxylase (EC 4.1.1.15), encoded by gadB.
- L-Glutamate + H2O + NADP+ <-> 2-Oxoglutarate + H+ + NADPH + Ammonium in the cytosol. Glutamate dehydrogenase (NADP) (EC 1.4.1.13, 1.4.1.3, 1.4.1.4), encoded by gdhA.
- 2-Oxoglutarate + L-Glutamine + H+ + NADPH -> 2 L-Glutamate + NADP+ in the cytosol. Glutamate synthase (NADPH) (EC 1.4.1.13), encoded by gltB and gltD.

Genes: glnA, puuA, gadB, gdhA, pabB, ybaS, yneH, ansB, gltB, gltD